A KEGG ortholog group

Reactions catalysed
- N1,N5,N10-Tricoumaroyl spermidine <=> N1,N5,N10-Tricaffeoyl spermidine (R08984)
- N1,N5,N10-Triferuloyl spermidine <=> N1,N5,N10-Tri(hydroxyferuloyl) spermidine (R08986)

Pathways
- Phenylpropanoid biosynthesis (map00940)
- Biosynthesis of secondary metabolites (map01110)

Functional classification
- KEGG Orthology (KO) > Brite Hierarchies > Protein families: metabolism > Cytochrome P450
- Cytochrome P450 > Cytochrome P450, plant type > CYP98 family

This ortholog is cytochrome P450 family 98 subfamily A8.
KEGG ortholog K15506
Symbol: CYP98A8
EC: 1.14.13.-

Genes in model organisms
- Arabidopsis thaliana (thale cress): CYP98A8

References
- Matsuno M et al. Evolution of a novel phenolic pathway for pollen development. Science 325:1688-92 (2009) PMID:19779199
